Pathway: tricarboxylic acid cycle
Organism: Nitratiruptor sp. (strain SB155-2)

Class: Carbohydrate metabolism

Sub-pathway: succinate from succinyl-CoA (ligase route)
Step 1 of 1: Succinate--CoA ligase [ADP-forming] subunit beta, gene sucC (NIS_0838), UniProt A6Q391, EC 6.2.1.5
  succinyl-CoA + ADP + phosphate => succinate + ATP + CoA [RHEA:17661]
  succinyl-CoA + GDP + phosphate => GTP + succinate + CoA [RHEA:22120]
  Cofactors: Mg(2+)
  Function: Succinyl-CoA synthetase functions in the citric acid cycle (TCA), coupling the hydrolysis of succinyl-CoA to the synthesis of either ATP or GTP and thus represents the only step of substrate-level phosphorylation in the TCA. The beta subunit provides nucleotide specificity of the enzyme and binds the substrate succinate, while the binding sites for coenzyme A and phosphate are found in the alpha subunit.
  Evidence for the pathway: by sequence model
